Organism: Photorhabdus luminescens subsp. laumondii TTO1
Source: RegPrecise 3
Regulator type: Transcription factor
Size: 2 genes in 1 operons
Method: comparative genomics reconstruction; positions are relative to the first gene's start codon

Regulated operons:
Operon PF01654-PF02322
  Site: AACTGTTATAGTCAA-(9)-AACTGTCACTATTAT at -112 (score 9)
  PF01654 (plu2043): Cytochrome d ubiquinol oxidase subunit I (EC 1.10.3.-)
  PF02322 (plu2042): Cytochrome d ubiquinol oxidase subunit II (EC 1.10.3.-)

Regulon: YdcR regulon
Regulator family: GntR/MocR
Regulator locus tag: plu2044
Regulog: YdcR - Enterobacteriales
